Pathway figure: RAS pathway mutation and its implications in oral cancer
Paper: Molecular Mechanisms in the Carcinogenesis of Oral Squamous Cell Carcinoma: A Literature Review. Laertty Garcia de Sousa Cabral, et al. Biomolecules. 2025 May;15(5). PMC12109257, F4
Possible Homo sapiens genes, matched automatically to the figure's text: SHC1, SHC2, SHC3, SHC4, GRB2, RCBTB1, EHMT1, GOLGA6A, KRAS, HRAS, NRAS, RASA1, RGS6, MTG1, XYLT2, SOS1, SOS2, PIK3CA, PIK3CB, PIK3CD, PIK3CG, PIK3R3, PIK3R4, PIK3R5, PIK3R6, PIK3R1, PIK3R2, ZHX2, ARAF, BRAF, RAF1, RALGDS, GNA12, GNA13, ATF6B

Caption: RAS pathway mutation and its implications in oral cancer. The normal and mutated states of the RAS signaling pathway, illustrating how mutations at codons 12, 13, or 61 in the RAS gene result in constitutively active RAS proteins. These mutations prevent RAS from switching off, leading to the continuous activation of downstream effectors such as RAF, PI3K, and RALGDS, promoting unchecked cell proliferation. In OSCC, although RAS mutations are less frequent compared to other cancers, their presence can contribute to resistance to tyrosine kinase inhibitor therapies, complicating treatment strategies
